MNXR202706: reaction in the MetaNetX namespace

Reaction: 2 [4-(deca-1,8-diyl)-2,5-dioxo-2,5-dihydro-3-furanyl]acetate + H(+) = 2-[(1R,8S,14R,15R)-11-hydroxy-14,15-bis[(6E)-oct-6-en-1-yl]-3,5,9-trioxo-4,10-dioxatetracyclo[9.4.0.0(2,6).0(8,12)]pentadeca-2(6),12-dien-8-yl]acetate + CO2
Mass and charge balanced.
Compounds:
- [4-(deca-1,8-diyl)-2,5-dioxo-2,5-dihydro-3-furanyl]acetate (MNXM1379881; chebi:197420), C16H19O5, charge -1, SMILES C/C=C/CCCCC/C=C/C1=C(CC(=O)[O-])C(=O)OC1=O
- H(+) (MNXM1; mnx:PROTON), H, charge 1, SMILES [H+]
- 2-[(1R,8S,14R,15R)-11-hydroxy-14,15-bis[(6E)-oct-6-en-1-yl]-3,5,9-trioxo-4,10-dioxatetracyclo[9.4.0.0(2,6).0(8,12)]pentadeca-2(6),12-dien-8-yl]acetate (MNXM1379892; chebi:197434), C31H39O8, charge -1, SMILES C/C=C/CCCCC[C@@H]1[C@@H](CCCCC/C=C/C)C=C2C3(O)OC(=O)[C@]2(CC(=O)[O-])CC2=C(C(=O)OC2=O)[C@@H]13
- CO2 (MNXM13; chebi:16526), CO2, charge 0, SMILES O=C=O

The same reaction in each source database:
- Rhea 77651: 2 [4-(deca-1,8-diyl)-2,5-dioxo-2,5-dihydro-3-furanyl]acetate + H(+) = 2-[(1R,8S,14R,15R)-11-hydroxy-14,15-bis[(6E)-oct-6-en-1-yl]-3,5,9-trioxo-4,10-dioxatetracyclo[9.4.0.0(2,6).0(8,12)]pentadeca-2(6),12-dien-8-yl]acetate + CO2
